long-chain fatty acid transport protein
KEGG ortholog K06076
Symbol: fadL

## Functional classification
  KEGG Orthology (KO) > Brite Hierarchies > Protein families: signaling and cellular processes > Transporters
  Transporters > Other transporters > Pores ion channels

## Genes in model organisms
  Escherichia coli K-12 MG1655: fadL
  Pseudomonas aeruginosa PAO1: PA1288, PA4589

## Cross-references
  COG: COG2067
  TC: 1.B.9

## References
  van den Berg B. The FadL family: unusual transporters for unusual substrates. Curr Opin Struct Biol 15:401-7 (2005) doi:10.1016/j.sbi.2005.06.003
